Archaeosine-tRNA biosynthesis in Methanobrevibacter smithii (strain ATCC 35061 / DSM 861 / OCM 144 / PS)

Class: tRNA modification

Member: tRNA-guanine(15) transglycosylase, gene tgtA (Msm_1557), UniProt A5UNI4, EC 2.4.2.48
  guanosine(15) in tRNA + 7-cyano-7-carbaguanine = 7-cyano-7-carbaguanosine(15) in tRNA + guanine [RHEA:43164]
  Cofactors: Zn(2+)
  Evidence for the pathway: by sequence model
